Reaction class: C1y-C8x:O2x-*:C1y+C2x-C8y+C8x; C1y-C8y:*-*:C1y+C2x+O2x-C8x+C8x+O1a; O2x-O1a:C1y-*:C1y-C8y
KEGG reaction class RC01752 (atom-type changes at the reaction centre, the different atoms and the matched atoms)

[Substrate-product pairs]
  4-Bromophenol / Bromobenzene-3,4-oxide

[Reactions]
  Bromobenzene-3,4-oxide <=> 4-Bromophenol (R07073)

[Pathways]
  Metabolism of xenobiotics by cytochrome P450 (rn00980)
